TIMP3: innate immunity interactions
Curated in InnateDB. Organism: Homo sapiens.

- TIMP3 interacts with ELAVL1 (physical association; TIMP3 rna). coimmunoprecipitation, epithelial cell, cervical cancer cell line, PMID 15257295